Molecular processes that are possibly regulated by connected MOB2 and NDR1/2 signaling the MOB2 signal transducer acts in the DNA damage response (DDR) pathway by supporting MRN-ATM Signaling
The Possible Crosstalk of MOB2 With NDR1/2 Kinases in Cell Cycle and DNA Damage Signaling. Ramazan Gundogdu, et al. J Cell Signal. 2016 Sep 6;1:125. PMC5321467, F1

Molecular processes that are possibly regulated by connected MOB2 and NDR1/2 signaling the MOB2 signal transducer acts in the DNA damage response (DDR) pathway by supporting MRN-ATM Signaling []. MOB2 can also interact with the NDR1/2 serine/threonine protein kinases and thereby interfere with the activation of NDR1/2 by MOB1 binding []. However, it is currently not known whether the associations of MOB2 (or MOB1) with NDR1/2 are functionally relevant for the regulation of NDR1/2 substrates such as the cell cycle regulator p21/Cip1, the CDC25A phosphatase, or heterochromatin protein 1α (HP1α, also known as CBX5), whose NDR1/2-mediated phosphorylation can play roles in G1/S cell cycle transition [], the DNA damage G2/M cell cycle checkpoint [], or mitotic progression [], respectively

Possible Mus musculus genes, matched automatically to the figure's text: Mob2, Cdc25a, gs, Gs
